Inhibition of the PERK-mediated unfolded protein response by HSPA5/BiP in absence of stress (Human).
Organism: Homo sapiens
Type: Gene Ontology causal activity model
Gene products: ATF4, EIF2AK3, EIF2S1, HSPA5

Activities:
1. protein serine/threonine kinase inhibitor activity, enabled by HSPA5 [PMID 11907036]
   input: EIF2AK3 [PMID 11907036]
   occurs in: cytosol [PMID 22689054]
   part of: negative regulation of PERK-mediated unfolded protein response [PMID 11907036]
   directly negatively regulates (-) step 2 (EIF2AK3 eukaryotic translation initiation factor 2alpha kinase activity) [PMID 11907036]

2. eukaryotic translation initiation factor 2alpha kinase activity, enabled by EIF2AK3 [PMID 10026192, PMID 10677345]
   input: EIF2S1 [PMID 10026192, PMID 10677345]
   occurs in: endoplasmic reticulum membrane [GO_REF:0000024]
   part of: PERK-mediated unfolded protein response [PMID 25925385]
   directly negatively regulates (-) step 5 (EIF2S1 cap-dependent translation initiation factor activity) [PMID 10026192, PMID 10677345]
   directly positively regulates (+) step 3 (EIF2S1 IRES-mediated translation initiation factor activity) [PMID 10026192, PMID 10677345]

3. IRES-mediated translation initiation factor activity, enabled by EIF2S1 [PMID 16289705]
   input: ATF4 [PMID 31023583]
   occurs in: cytosol [GO_REF:0000024]
   part of: translational initiation (part of PERK-mediated unfolded protein response) [PMID 16289705]
   indirectly positively regulates (+) step 4 (ATF4 DNA-binding transcription factor activity) [PMID 16289705]

4. DNA-binding transcription factor activity, enabled by ATF4 [PMID 11960987, PMID 15109498, PMID 23123191, PMID 32132707]
   occurs in: nucleus [PMID 23123191]
   part of: PERK-mediated unfolded protein response [PMID 31023583]

5. cap-dependent translation initiation factor activity, enabled by EIF2S1 [PMID 16289705]
   occurs in: cytosol [GO_REF:0000024]
   part of: translational initiation [PMID 16289705]